ppiB-lpxH
Escherichia coli K-12 MG1655, RegulonDB 14.5

Location: 553218-554437, reverse strand
Promoter sequences: the transcription start is the capital letter

Genes in order:
1. ppiB (b0525): peptidyl-prolyl cis-trans isomerase B
2. lpxH (b0524): UDP-2,3-diacylglucosamine diphosphatase

Transcription units:
- ppiB, lpxH. Weak evidence, PMID 35397010.
